Adenosine receptor A2a (gene ADORA2A, UniProt P29274, HMDBP01652, locus 22q11.23)

Organism: Homo sapiens
Type: enzyme
Location: Cell membrane; Multi-pass membrane protein
General function: Involved in G-protein coupled receptor protein signaling pathway
Specific function: Receptor for adenosine. The activity of this receptor is mediated by G proteins which activate adenylyl cyclase
Domains: 7tm_1 (PF00001)

Pathways
Intracellular Signalling Through Adenosine Receptor A2a and Adenosine (SMP00320)

Associated metabolites
Caffeine (PMID 17558310, 17577101, 17616786, 11752352); Adenosine (PMID 20370662, 20370661, 17321471, 16339914, 19749080, 20136829, 17438146, 17442976); Theophylline (PMID 16357952, 3588607); Mefloquine (PMID 18406614); Dyphylline (PMID 2997628); Pentoxifylline (PMID 19997047); Theobromine (PMID 12602592, 17558310, 17577101, 17616786, 15095008, 3588607)

Gene Ontology
Component: cell part; membrane part; intrinsic to membrane; integral to membrane
Function: adenosine receptor activity, g-protein coupled; purinergic nucleotide receptor activity, g-protein coupled; nucleotide receptor activity, g-protein coupled; g-protein coupled receptor activity; transmembrane receptor activity; receptor activity; signal transducer activity; molecular transducer activity
Process: g-protein coupled receptor protein signaling pathway; cell surface receptor linked signaling pathway; signaling pathway; signaling

References
PMID 14702039, PMID 15489334, PMID 15461802, PMID 10391209, PMID 1331670, PMID 8670304, PMID 7775460, PMID 16339847, PMID 18832607